EC 2.7.7.8: polyribonucleotide nucleotidyltransferase (BRENDA) (part 7 of 7)
Reaction: RNAn+1 + phosphate = RNAn + a nucleoside diphosphate

Protein in Synechocystis sp.: pnp (P72659) [Zhang 2014]
Function in Synechocystis sp.: physiological function (PNPase forms a complex with RNase E. An extremely conserved nonapeptide (RRRRRRSSA) located near the very end of RNase E, serves as the PNPase recognition site in both the filamentous cyanobacterium Anabaena sp. PCC7120 and the unicellular cyanobacterium Synechocystis sp. PCC6803) [Zhang 2014]

Protein in Neisseria meningitidis FAM18: pnp (A1KT19) [Engman 2016]
Function in Neisseria meningitidis FAM18: physiological function (deletion of the gene encoding PNPase leads to hyperaggregation and increased adhesion to epithelial cells. The aggregation induced is dependent on pili and mediated by excessive pilus bundling. PNPase expression is induced following bacterial attachment to human cells. Deletion of PNPase leads to global transcriptional changes and the differential regulation of 469 genes. PNPase is required for full virulence in an in vivo model of N. meningitidis infection) [Engman 2016]

Protein in Corynebacterium glutamicum: pnp (Q8NP50) [Maeda 2017]
Function in Corynebacterium glutamicum: physiological function (polynucleotide phosphorylase and endo-type RNases, RNase E/G and YbeY, are involved in the 3' maturation of 4.5S RNA in Corynebacterium glutamicum. The mature form of 4.5S RNA is inefficiently formed in RNase E/G/polynucleotide phosphorylase mutant cells. Immunoprecipitated Ffh protein of the signal recognition particle contains immature 4.5S RNA in RNase E/G, in polynucleotide phosphorylase and in mutants RNase YbeY mutants) [Maeda 2017]

Protein in Caulobacter vibrioides NA1000: gene pnp [Hardwick 2012]

Protein in Escherichia coli MG1193: gene pnp [De Lay 2011]

Protein in Nostoc sp. PCC 7120: pnp (Q8YP11) [Zhang 2014]

Protein in Neisseria meningitidis FAM18 DSM 15464: pnp (A1KT19) [Engman 2016]

Protein in Bacillus subtilis BG1: studied in [Salvo 2016]

Protein in Bacillus subtilis 168: pnp (P50849) [Yaseen 2018]

Protein in Corynebacterium glutamicum DSM 20300: pnp (Q8NP50) [Maeda 2017]

References:
[Hardwick 2012] Hardwick, S.W.; Gubbey, T.; Hug, I.; Jenal, U.; Luisi, B.F. Crystal structure of Caulobacter crescentus polynucleotide phosphorylase reveals a mechanism of RNA substrate channelling and RNA degradosome assembly (2012), Open biology, 2, 120028.
[De Lay 2011] De Lay, N.; Gottesman, S. Role of polynucleotide phosphorylase in sRNA function in Escherichia coli (2011), RNA, 17, 1172-1189.
[Zhang 2014] Zhang, J.Y.; Deng, X.M.; Li, F.P.; Wang, L.; Huang, Q.Y.; Zhang, C.C.; Chen, W.L. RNase E forms a complex with polynucleotide phosphorylase in cyanobacteria via a cyanobacterial-specific nonapeptide in the noncatalytic region (2014), RNA, 20, 568-579.
[Engman 2016] Engman, J.; Negrea, A.; Sigurlasdottir, S.; Geoerg, M.; Eriksson, J.; Eriksson, O.S.; Kuwae, A.; Sjoelinder, H.; Jonsson, A.B. Neisseria meningitidis polynucleotide phosphorylase affects aggregation, adhesion, and virulence (2016), Infect. Immun., 84, 1501-1513.
[Salvo 2016] Salvo, E.; Alabi, S.; Liu, B.; Schlessinger, A.; Bechhofer, D.H. Interaction of Bacillus subtilis polynucleotide phosphorylase and RNase Y: structural mapping and effect on mRNA turnover (2016), J. Biol. Chem., 291, 6655-6663.
[Yaseen 2018] Yaseen, Y.; Diop, A.; Gancel, F.; Bechet, M.; Jacques, P.; Drider, D. Polynucleotide phosphorylase is involved in the control of lipopeptide fengycin production in Bacillus subtilis (2018), Arch. Microbiol., 200, 783-791 .
[Maeda 2017] Maeda, T.; Tanaka, Y.; Wachi, M.; Inui, M. Polynucleotide phosphorylase, RNase E/G, and YbeY are involved in the maturation of 4.5S RNA in Corynebacterium glutamicum (2017), J. Bacteriol., 199, e00798 .